Caption: Biochemical pathway proposed for 1,3-dichloroprop-1-ene biodegradation in the Gram-negative bacterium Pseudomonas pavonaceae 170. The first step in the biodegradation of this organohalide is catalysed by a hydrolytic haloalkane dehalogenase (DhaA, E.C. 3.8.1.5) that has broad substrate specificity. After two sequential oxidation steps catalysed by an alcohol dehydrogenase (Adh) and an aldehyde dehydrogenase (Aldh), the first intermediate metabolite (3-chloro-2-propene-1-ol) is converted into 3-chloro-2-propenal and finally into 3-chloropropenoic acid. The latter compound is the substrate for a 3-chloroacrylic acid dehalogenase (CaaD, E.C. 3.8.1; composed by CaaD1, the α subunit, and CaaD2, the β subunit) that yields 3-oxopropanoate (malonate semialdehyde). This metabolite finally enters into the central metabolic pathways upon decarboxylation by a malonate semialdehyde decarboxylase. Components X and Y represent electron acceptors which have not been identified yet. (Online version in colour.)
Paper: Why are chlorinated pollutants so difficult to degrade aerobically? Redox stress limits 1,3-dichloprop-1-ene metabolism by Pseudomonas pavonaceae. Pablo I. Nikel, et al. Philos Trans R Soc Lond B Biol Sci. 2013 Apr 19;368(1616):20120377. PMC3638467, F1
Pathway figure: Biochemical pathway proposed for 1,3-dichloroprop-1-ene biodegradation in the Gram-negative bacterium Pseudomonas pavonaceae 170
